ESCO1 (establishment of cohesion 1 homolog 1 (S. cerevisiae))
Signalling relations curated in SPIKE. Organism: Homo sapiens.

- Upstream: ATM regulates (effect not stated) ESCO1 by phosphorylation [Matsuoka 2007, PMID 17525332]
- Downstream: ESCO1 activates (+) the regulation of H3 by KDM1A by physical interaction, acting on KDM1A [Choi 2010, PMID 20331966]
- Downstream: ESCO1 activates (+) RAD21 by acetylation [Choi 2010, PMID 20331966]
- Downstream: ESCO1 activates (+) SMC3 by acetylation [Zhang 2008, PMID 18614053]